Type: small molecule
Organism: Homo sapiens

Curated causal relations that act on it:
- ACLY (ATP-citrate synthase) up-regulates the quantity of [this small molecule] by chemical modification.
  Evidence (PMID 19286649; Homo sapiens): ATP citrate lyase (ACL) is a cytosolic enzyme that catalyzes the synthesis of acetyl-CoA and oxaloacetate using citrate, CoA, and ATP as substrates and Mg(2+) as a necessary cofactor.
- GOT1 (Aspartate aminotransferase, cytoplasmic) up-regulates the quantity of [this small molecule] by chemical modification.
  Evidence (PMID 26003525; Homo sapiens): Glutamate oxaloacetate transaminase (GOT) catalyzes the reversible reaction of l-aspartate and α-ketoglutarate into oxaloacetate and L-glutamate and plays a key role in carbon and nitrogen metabolism in all organisms. In human tissues, GOTs are pyridoxal 5'-phosphate-dependent (PLP) enzymes which exist in cytoplasm and mitochondrial forms, GOT1 and GOT2, respectively. GOT1 expression correlates with the growth of several tumors because cancer cells can utilize the amino acid glutamine to fuel anabolic processes, and therefore, GOT1 represents a new therapeutic target in cancer.
- GOT2 (Aspartate aminotransferase, mitochondrial) up-regulates the quantity of [this small molecule] by chemical modification.
  Evidence (PMID 31422819; Homo sapiens): This is a pyridoxal 5′-phosphate (PLP)-dependent enzyme that exists as cytosolic (GOT1) and intramitochondrial (GOT2) isoforms. Both isoforms catalyze the reversible interconversion of oxaloacetate and glutamate into aspartate and α-ketoglutarate. These enzymes are part of the malate-aspartate shuttle (MAS), a key player in intracellular NAD(H) redox homeostasis (Figure 1).
- MDH1 (Malate dehydrogenase, cytoplasmic) up-regulates the quantity of [this small molecule] by chemical modification.
  Evidence (PMID 24068518; Homo sapiens): Malate is dehydrogenated to produce oxaloacetate by the enzyme Malate Dehydrogenase. In this reaction NAD is converted to NADH2. Oxaloacetate formed in this reaction reacts with acetyl-CoA to form citrate in order to start another round of the citric acid cycle
- MDH2 (Malate dehydrogenase, mitochondrial) up-regulates the quantity of [this small molecule] by chemical modification.
  Evidence (PMID 24068518; Homo sapiens): Malate is dehydrogenated to produce oxaloacetate by the enzyme Malate Dehydrogenase. In this reaction NAD is converted to NADH2. Oxaloacetate formed in this reaction reacts with acetyl-CoA to form citrate in order to start another round of the citric acid cycle
- PC (Pyruvate carboxylase, mitochondrial) up-regulates the quantity of [this small molecule] by chemical modification.
  Evidence (PMID 24363178; Homo sapiens): As an alternative to decarboxylation by PDH, the second major fate of mitochondrial pyruvate is the irreversible, ATP-dependent carboxylation of pyruvate to oxaloacetate by pyruvate carboxylase (PC). Oxaloacetate is a critical intermediate in metabolism, linking carbohydrate, lipid, amino acid, and nucleotide metabolism (Fig. 2)
- (S)-malate(2-) (small molecule) up-regulates the quantity of [this small molecule] as its precursor.
  Evidence (PMID 24068518; Homo sapiens): Malate is dehydrogenated to produce oxaloacetate by the enzyme Malate Dehydrogenase. In this reaction NAD is converted to NADH2. Oxaloacetate formed in this reaction reacts with acetyl-CoA to form citrate in order to start another round of the citric acid cycle
- 2-oxoglutarate(2-) (small molecule) up-regulates the quantity of [this small molecule] as its precursor.
  Evidence (PMID 26003525; Homo sapiens): Glutamate oxaloacetate transaminase (GOT) catalyzes the reversible reaction of l-aspartate and α-ketoglutarate into oxaloacetate and L-glutamate and plays a key role in carbon and nitrogen metabolism in all organisms. In human tissues, GOTs are pyridoxal 5'-phosphate-dependent (PLP) enzymes which exist in cytoplasm and mitochondrial forms, GOT1 and GOT2, respectively. GOT1 expression correlates with the growth of several tumors because cancer cells can utilize the amino acid glutamine to fuel anabolic processes, and therefore, GOT1 represents a new therapeutic target in cancer.
  Evidence (PMID 31422819; Homo sapiens): This is a pyridoxal 5′-phosphate (PLP)-dependent enzyme that exists as cytosolic (GOT1) and intramitochondrial (GOT2) isoforms. Both isoforms catalyze the reversible interconversion of oxaloacetate and glutamate into aspartate and α-ketoglutarate. These enzymes are part of the malate-aspartate shuttle (MAS), a key player in intracellular NAD(H) redox homeostasis (Figure 1).
- citrate(3-) (small molecule) up-regulates the quantity of [this small molecule] as its precursor.
  Evidence (PMID 19286649; Homo sapiens): ATP citrate lyase (ACL) is a cytosolic enzyme that catalyzes the synthesis of acetyl-CoA and oxaloacetate using citrate, CoA, and ATP as substrates and Mg(2+) as a necessary cofactor.
- pyruvate (small molecule) up-regulates the quantity of [this small molecule] as its precursor.
  Evidence (PMID 24363178; Homo sapiens): As an alternative to decarboxylation by PDH, the second major fate of mitochondrial pyruvate is the irreversible, ATP-dependent carboxylation of pyruvate to oxaloacetate by pyruvate carboxylase (PC). Oxaloacetate is a critical intermediate in metabolism, linking carbohydrate, lipid, amino acid, and nucleotide metabolism (Fig. 2)
- CS (Citrate synthase, mitochondrial) down-regulates the quantity of [this small molecule] by chemical modification.
  Evidence (PMID 3013232; Homo sapiens): Citrate synthase catalyzes an important step within the cycle, the Claisen condensation of acetyl-Coenzyme A with oxaloacetate to form citrate; and it is the only enzyme in the cycle that can catalyze the formation of a carbon-carbon bond.
- GOT1 (Aspartate aminotransferase, cytoplasmic) down-regulates the quantity of [this small molecule] by chemical modification.
  Evidence (PMID 26003525; Homo sapiens): Glutamate oxaloacetate transaminase (GOT) catalyzes the reversible reaction of l-aspartate and α-ketoglutarate into oxaloacetate and L-glutamate and plays a key role in carbon and nitrogen metabolism in all organisms. In human tissues, GOTs are pyridoxal 5'-phosphate-dependent (PLP) enzymes which exist in cytoplasm and mitochondrial forms, GOT1 and GOT2, respectively. GOT1 expression correlates with the growth of several tumors because cancer cells can utilize the amino acid glutamine to fuel anabolic processes, and therefore, GOT1 represents a new therapeutic target in cancer.
- GOT2 (Aspartate aminotransferase, mitochondrial) down-regulates the quantity of [this small molecule] by chemical modification.
  Evidence (PMID 31422819; Homo sapiens): This is a pyridoxal 5′-phosphate (PLP)-dependent enzyme that exists as cytosolic (GOT1) and intramitochondrial (GOT2) isoforms. Both isoforms catalyze the reversible interconversion of oxaloacetate and glutamate into aspartate and α-ketoglutarate. These enzymes are part of the malate-aspartate shuttle (MAS), a key player in intracellular NAD(H) redox homeostasis (Figure 1).
- PCK1 (Phosphoenolpyruvate carboxykinase, cytosolic [GTP]) down-regulates the quantity of [this small molecule] by chemical modification.
  Evidence (PMID 30193097; Homo sapiens): PCK1 regulates an essential rate-limiting step by catalyzing the reversible conversion of oxaloacetate (OAA) into phosphoenolpyruvate (PEP).
- PCK2 (Phosphoenolpyruvate carboxykinase [GTP], mitochondrial) down-regulates the quantity of [this small molecule] by chemical modification.
  Evidence (PMID 24632615; Homo sapiens): Phosphoenolpyruvate carboxykinase (PEPCK, EC 4.1.1.32) is a key enzyme of gluconeogenesis. Two isoforms exist, a cytoplasmic form (PCK1, PEPCK-C) and a mitochondrial isoform (PCK2, PEPCK-M). PEPCK activity is present at significant levels in the liver, but also in the kidney and in brown and white adipose tissue. PEPCK, which converts oxaloacetate (OAA) to PEP, has an important role in glucose formation, but also for the generation of glycerol and serine.

Regulated entity: oxaloacetate(2-)
Identifier: CHEBI:16452